# SLC26A2
Organism: Homo sapiens
Identifier: P50443
Protein name: Sulfate transporter

Regulation collected from pathway and interaction resources:
- CTNNB1 (Catenin beta-1) induces transcription of SLC26A2 [TFactS; PMID 12782598]
- Binding partners, no direction known: HEBP1 [KEGG]; KLF2 [KEGG]; NFE2L2 [KEGG]

Intercellular roles and location: cell surface, extracellular, intracellular, plasma membrane, receptor, transmembrane, transporter